A drug

Properties
- Formula: C6H11NO2
- Exact mass: 129.0790
- Mol weight: 129.16

Efficacy
- Anticonvulsant, Antiepileptic

Diseases
- Infantile spasms

Targets
- ABAT

Pathways of the targets
- GABAergic synapse (hsa04727)

Class
- Neuropsychiatric agent
- DG03199  Antiepileptic agent
- DG02037  GABA mimetic antiepileptic

The drug described above: Vigabatrin (JAN/USP/INN)
KEGG drug D00535
Also called: Sabril (TN)

Classification
- Anatomical Therapeutic Chemical (ATC) classification > N NERVOUS SYSTEM > N03 ANTIEPILEPTICS > N03A ANTIEPILEPTICS > N03AG Fatty acid derivatives > N03AG04 Vigabatrin
- USP drug classification > Anticonvulsants > Gamma-aminobutyric Acid (GABA) Augmenting Agents > GABA Agents, Other > Vigabatrin
- Therapeutic category of drugs in Japan > 1  Agents affecting nervous system and sensory organs > 11  Agents affecting central nervous system > 113  Antiepileptics > 1139  Others
- Drug groups > Neuropsychiatric agent > DG03199  Antiepileptic agent > DG02037  GABA mimetic antiepileptic
- Drug classes > Neuropsychiatric agent > DG03199  Antiepileptic agent
- Target-based classification of drugs > Enzymes > Transferases (EC2) > Aminotransferase > ABAT
- New drug approvals in the USA [br08319.html] > New molecular entities and new therapeutic biological products
- New drug approvals in Europe [br08329.html] > European public assessment reports (EPAR) authorised medicine
- New drug approvals in Japan [br08318.html] > Drugs with new active ingredients
- New drug approvals in the USA, Europe and Japan [br08328.html] > Approval dates by FDA, EMA and PMDA

Comment
- Fatty acid derivative
- Same as: C07500
- Therapeutic category: 1139
- ATC code: N03AG04
- Product: D00535<JP/US>

Cross-references
- CAS: 60643-86-9
- PubChem: 7847601
- ChEBI: 63638
- LigandBox: D00535
- J-GLOBAL: J82.341D
